MNXR201689: reaction in the MetaNetX namespace

Reaction: glutarate (MNXM1021) [side 1] + 5alpha-androstane-3alpha,17beta-diol 3-O-(beta-D-glucuronate) (MNXM1368633) [side 2] = glutarate (MNXM1021) [side 2] + 5alpha-androstane-3alpha,17beta-diol 3-O-(beta-D-glucuronate) (MNXM1368633) [side 1]
Mass and charge balanced. Transport between compartments.
Compounds:
- glutarate (MNXM1021; chebi:30921), C5H6O4, charge -2, SMILES O=C([O-])CCCC(=O)[O-]
- 5alpha-androstane-3alpha,17beta-diol 3-O-(beta-D-glucuronate) (MNXM1368633; chebi:191859), C25H39O8, charge -1, SMILES C[C@]12CC[C@@H](O[C@@H]3O[C@H](C(=O)[O-])[C@@H](O)[C@H](O)[C@H]3O)C[C@@H]1CC[C@@H]1[C@@H]2CC[C@]2(C)[C@@H](O)CC[C@@H]12

The same reaction in each source database:
- Rhea 72175: 5alpha-androstane-3alpha,17beta-diol 3-O-(beta-D-glucuronate)(out) + glutarate(in) = 5alpha-androstane-3alpha,17beta-diol 3-O-(beta-D-glucuronate)(in) + glutarate(out)
